N-hydroxy-1-[(4-methoxyphenyl)methyl]-6-indolecarboxamide
Type: chemical
Organism: Homo sapiens
Identifier: CHEBI:94192

Targets:
N-hydroxy-1-[(4-methoxyphenyl)methyl]-6-indolecarboxamide (chemical) down-regulates HDAC8 by chemical inhibition. Other